Pathway figure: Hematopoietic niche and bone meet
Paper: Hematopoietic niche and bone meet. Benjamin J. Frisch, et al. Curr Opin Support Palliat Care. ;2(3):211-217. PMC2572865, F1
Possible Homo sapiens genes, matched automatically to the figure's text: PTH, BMPR1A, BMPR1B, PTH1R, DKK1, JAG1, LRP5, CTNNB1
Possible Mus musculus genes, matched automatically to the figure's text: Pth, Bmpr1a, Bmpr1b, Pth1r, ac, Dkk1, Jag1, Lrp5, Ctnnb1

Caption: Osteoblasts, the niche cells in this model, express the parathyroid (PTH) and parathyroid-related peptide receptor (PTH1R). PTH signaling through PTH1R activates the phospholipase C (PLC) and adenylate cyclase (AC) and protein kinase A (PKA) pathways. PKA activation stimulates the upregulation of Jagged 1 (JAG1), which signals through Notch receptors on adjacent cells, for example, hematopoietic stem cells (HSCs), in which the Notch intracellular domain (NICD) is cleaved by γ-secretase and translocates to the nucleus in which it acts as a transcription factor promoting self-renewal. Bone morphogenic protein (BMP) binds to BMP receptors A and B on osteoblasts and promotes quiescence in HSCs. Wnt is produced and secreted by osteoblasts. Wnt’s receptor on HSC is frizzled in conjunction with the coreceptor lipoprotein receptor-related protein (LRP) 5. A signaling pathway following Wnt binding of the receptor culminates in β-catenin translocating to the nucleus and regulating genes involved in self-renewal. Osteoblasts also produce Dickkopf1 (Dkk1) an inhibitor of Wnt signaling. The receptor tyrosine kinase TIE2 is expressed on HSCs and its ligand angiopoietin 1 (ANG-1) is expressed by osteoblasts. TIE2 signaling upregulates adhesion molecules and promotes HSC maintenance in the marrow. N-cadherin (N-CAD) is expressed on osteoblasts and on some HSCs. N-CAD expressed on adjacent cells dimerizes to form adherens junctions. β1-Integrins bind to fibronectin and vascular cell adhesion molecule 1 (VCAM1) expressed by osteoblasts to immobilize HSCs and also promote quiescence and protect from apoptosis. BMPR1A, bone morphogenic protein receptor 1A; BMPR1B, bone morphogenic protein receptor 1B.
